PNU-282987
Rattus norvegicus, Comparative Toxicogenomics Database, MeSH C498513

PNU-282987 results in increased phosphorylation of protein:
- Mapk1, Mapk3, Ntrk1 (PMID 39505136)

Interactions in context:
- PNU-282987 binds to and results in increased activity of CHRNA7 protein (PMID 15523001)
- PNU-282987 results in increased lipidation of and results in increased localization of MAP1LC3B protein (PMID 39505136)
- PNU-282987 promotes the reaction [NGF protein results in increased phosphorylation of MAPK1 protein] (PMID 39505136)
- PNU-282987 promotes the reaction [NGF protein results in increased phosphorylation of MAPK3 protein] (PMID 39505136)
- PNU-282987 promotes the reaction [NGF protein results in increased phosphorylation of NTRK1 protein] (PMID 39505136)
